Drug: Debrisoquin sulfate (USAN)
KEGG drug D03664
Also called: Declinax (TN)

[Properties]
- Formula: (C10H13N3)2. H2SO4
- Exact mass: 448.1893
- Mol weight: 448.54

[Efficacy]
- Antihypertensive

[Metabolism]
- Enzyme: CYP2D6

[Class]
- Cardiovascular agent
- DG01739  Peripherally-acting antiadrenergic
- Metabolizing enzyme substrate
- DG01644  CYP2D6 substrate

[Classification]
- Anatomical Therapeutic Chemical (ATC) classification > C CARDIOVASCULAR SYSTEM > C02 ANTIHYPERTENSIVES > C02C ANTIADRENERGIC AGENTS, PERIPHERALLY ACTING > C02CC Guanidine derivatives > C02CC04 Debrisoquine
- Drug groups > Cardiovascular agent > DG01739  Peripherally-acting antiadrenergic > DG00259  Debrisoquine
- Drug groups > Metabolizing enzyme substrate > DG01644  CYP2D6 substrate
- Drug metabolizing enzymes and transporters [br08309.html] > Drug metabolizing enzymes

[Comment]
- Guanidine derivative
- ATC code: C02CC04
- Chemical structure group: DG00259

[Cross-references]
- CAS: 581-88-4
- PubChem: 17397760
- ChEBI: 50973
- LigandBox: D03664
- NIKKAJI: J398.429J
